Drug: Desloratadine (JAN/USP/INN)
KEGG drug D03693
Also called: Clarinex (TN)

Properties:
Formula: C19H19ClN2
Exact mass: 310.1237
Mol weight: 310.82

Efficacy:
Antiallergic, Antipruritic, H1 receptor antagonist

Diseases:
Allergic rhinitis

Targets:
HRH1

Pathways of the targets:
Neuroactive ligand-receptor interaction (hsa04080)
Inflammatory mediator regulation of TRP channels (hsa04750)

Class:
Anti-allergic agent
DG01557  Histamine receptor antagonist
DG01482  Histamine receptor H1 antagonist
Dermatological agent
DG03243  Atopic dermatitis agent

Classification:
Anatomical Therapeutic Chemical (ATC) classification > R RESPIRATORY SYSTEM > R06 ANTIHISTAMINES FOR SYSTEMIC USE > R06A ANTIHISTAMINES FOR SYSTEMIC USE > R06AX Other antihistamines for systemic use > R06AX27 Desloratadine
USP drug classification > Respiratory Tract/Pulmonary Agents > Antihistamines > Histamine (H1) Receptor Antagonists, Mildly/Non-sedating > Desloratadine
Therapeutic category of drugs in Japan > 4  Agents affecting cellular function > 44  Allergic agents > 449  Miscellaneous > 4490  Miscellaneous
Drug groups > Anti-allergic agent > DG01557  Histamine receptor antagonist > DG01482  Histamine receptor H1 antagonist
Drug groups > Dermatological agent > DG03243  Atopic dermatitis agent
Drug classes > Anti-allergic agent > DG01482  Histamine receptor H1 antagonist
Drug classes > Dermatological agent > DG03243  Atopic dermatitis agent
Target-based classification of drugs > G Protein-coupled receptors > Rhodopsin family > Histamine > HRH1
New drug approvals in the USA [br08319.html] > New molecular entities and new therapeutic biological products
New drug approvals in Europe [br08329.html] > European public assessment reports (EPAR) authorised medicine
New drug approvals in Japan [br08318.html] > Drugs with new active ingredients
New drug approvals in the USA, Europe and Japan [br08328.html] > Approval dates by FDA, EMA and PMDA

Comment:
Treatment of seasonal allergic rhinitis
Therapeutic category: 4490
ATC code: R06AX27
Product: D03693<JP/US>
Product (mixture): D10850<US>

Cross-references:
CAS: 100643-71-8
PubChem: 17397787
PDB-CCD: Y5R[PDBj]
LigandBox: D03693
